Pathway figure: The isoflavonoid phytoalexin synthesis pathway in soybeans
Paper: Evolutionary study of the isoflavonoid pathway based on multiple copies analysis in soybean. Shanshan Chu, et al. BMC Genet. 2014;15:76-76. PMC4076065, F1

Caption: The isoflavonoid phytoalexin synthesis pathway in soybeans. Terminal productions of the phenylpropanoid pathway are in brackets. The most upstream and downstream enzymes are indicated in blue. The branch-point enzymes are indicated in red. Metabolic node substances are labeled in bold. Dotted arrows represent multiple or unclear steps.
